PIKFYVE: pathway-derived functional interactions
Reactome functional interaction network. Organism: Homo sapiens.

- PIKFYVE is acted on by [expression control] SREBF1.
- PIKFYVE is functionally linked, without direction, to [same complex] FIG4, VAC14.